notch3 (ZFIN:ZDB-GENE-000329-5)
GO-CAM causal activity model. Organism: Danio rerio.

Annotated activities:
- notch3 acts causally upstream of or within liver development [PMID 15509774]
- notch3 acts causally upstream of or within neural plate development [PMID 17134690]
- notch3 acts causally upstream of or within neuronal stem cell population maintenance [PMID 23863484]
- notch3 acts causally upstream of or within hematopoietic progenitor cell differentiation [PMID 25230933]
- notch3 acts causally upstream of or within oligodendrocyte differentiation [PMID 23720232]
- notch3 acts causally upstream of or within negative regulation of neurogenesis [PMID 20118921]
- notch3 acts causally upstream of or within regulation of receptor-mediated endocytosis [PMID 19056830]
- notch3 acts causally upstream of or within peripheral nervous system neuron axonogenesis [PMID 19084503]
- notch3 acts causally upstream of or within oligodendrocyte development [PMID 23720232]
- notch3 acts causally upstream of or within pronephros development [PMID 17287248]
- notch3 acts causally upstream of or within blood vessel diameter maintenance [PMID 23720232]
- notch3 acts causally upstream of or within maintenance of blood-brain barrier [PMID 24306108]
- notch3 acts causally upstream of or within Notch signaling pathway [PMID 19056830]
- notch3 acts causally upstream of or within blood vessel morphogenesis [PMID 23720232]
- notch3 acts causally upstream of or within somatic stem cell population maintenance [PMID 20534844]
- notch3 acts causally upstream of or within regulation of vascular permeability [PMID 24306108]
- notch3 acts causally upstream of or within rhombomere boundary formation [PMID 19705151]
- notch3 acts causally upstream of or within sclerotome development [PMID 25230933]
- notch3 acts causally upstream of or within dorsal aorta development [PMID 24598161]
- notch3 acts causally upstream of or within arterial endothelial cell differentiation [PMID 24598161]
- notch3 acts causally upstream of or within ventral spinal cord interneuron differentiation [PMID 24768892]